Tmem39a: innate immunity interactions
Curated in InnateDB. Organism: Mus musculus.

- Tmem39a interacts with Irf8 (physical association; Tmem39a dna). chromatin immunoprecipitation array, macrophage, ascites, PMID 21731497